# il2rg cytokine type 1
Organism: Homo sapiens
Source: HPMR, functional category of intercellular communication
Parent category: receptor

Members (5):
1. CSF2RA, IL13RA1, IL13RA2, IL2RG, IL3RA